Relations of Homo sapiens CAMP in Comparative Toxicogenomics Database, through Pathway Commons
This database curates links between chemicals and genes. Its gene-to-gene pairs are inferred by rule, often only because both genes are linked to the same chemical, so the cited papers may not show a direct effect.

CAMP changes the state of JUN [PMID 19748465].
CAMP controls expression of ATG5 [PMID 19748465]; BECN1 [PMID 19748465]; CCL5; CEBPB [PMID 19748465]; CFTR [PMID 19748465]; CXCL10; CXCL11; CXCL9; MMP9 [PMID 19748465]; TLR2.
CAMP has its expression controlled by HR [PMID 22466564]; VDR [PMID 19733911].
CAMP has its state changed by CD247 [PMID 15985530, 24792400]; CD28 [PMID 15985530, 24792400]; CD3D [PMID 15985530, 24792400]; CD3E [PMID 15985530, 24792400]; CD3G [PMID 15985530, 24792400]; CYP27B1 [PMID 15985530, 16494812, 21542014, 26704532]; FGF23 [PMID 15264182, 15917335, 15985530, 16020653]; GC [PMID 6894152, 15985530]; PTH [PMID 15891005, 15985530].
CAMP is affected by Arsenic [PMID 25304211]; Arsenic Trioxide [PMID 19128835]; Diallyl sulfide [PMID 36758788]; LY294002 [PMID 24039193]; Nicotine [PMID 23825647]; Resveratrol [PMID 24039193]; SB 203580 [PMID 24039193]; aldehyde [PMID 25014914]; all-trans-retinoic acid [PMID 33167477]; benzo[a]pyrene [PMID 22316170, 27901495]; butanal [PMID 26079696]; calcipotriol [PMID 24039193]; calcitriol [PMID 15985530, 18180267, 19244278, 19748465, 22029407, 22466564 and 1 more]; dexamethasone [PMID 25136773]; diallyl disulfide [PMID 36758788]; disodium selenite [PMID 18175754]; dorsomorphin [PMID 19748465]; genistein [PMID 25136773]; ivermectin [PMID 28653460]; lithocholic acid [PMID 18180267, 19733911, 22466564]; mifepristone [PMID 17701593]; paracetamol [PMID 26690555]; paricalcitol [PMID 24039193]; pentanal [PMID 26079696]; progesterone [PMID 17701593].
CAMP is affected by propanal [PMID 26079696]; pterostilbene [PMID 24039193]; selumetinib [PMID 24039193]; silicon dioxide [PMID 23806026]; valproic acid [PMID 29154799].
CAMP is in a complex with VDR.